A KEGG ortholog group

Name of this ortholog: Inoviridae minor coat protein A
KEGG ortholog K27029
